Pathway figure: Major lncRNAs involved in taxane resistance
Paper: Back to the Future: Rethinking the Great Potential of lncRNAS for Optimizing Chemotherapeutic Response in Ovarian Cancer. Abdelrahman M. Elsayed, et al. Cancers (Basel). 2020 Sep;12(9):2406. PMC7564391, F5
Possible Homo sapiens genes, matched automatically to the figure's text: ZEB1, CDK4, UCA1, NEAT1, SIK2, MIR4465, EIF4G2, SDHAP1, BCL2, LINC01118, LINC00312

Caption: Major lncRNAs involved in taxane resistance. LINC01118 and urothelial carcinoma associated 1 (UCA1) promote taxane resistance via activating ATP-binding cassette (ABC) family and drug efflux. Linc00312 circumvents taxane resistance through suppressing Bcl2 and inducing apoptosis. Succinate dehydrogenase complex, subunit A, flavoprotein pseudogene 1 (SDHAP1) promotes taxane resistance via sponging miR-4465, consequently enhancing EIF4G2 and initiating protein translation. FER1L4 mitigates taxane resistance by suppressing the mitogen-activated protein kinase (MAPK) pathway. UCA1 promotes taxane resistance by regulating the miR-654-5p/SIK2 axis. NEAT1 promotes taxane resistance via sponging miR-194, thereby activating ZEB1 and EMT. KB-1471A8.2 ameliorates taxane resistance by blocking CDK4 and S-phase entry.
